LFNG: pathway-derived functional interactions
Reactome functional interaction network. Organism: Homo sapiens.

LFNG acts on [catalysis] NOTCH1.